MNXR202978: reaction in the MetaNetX namespace

Reaction: taurocholate (MNXM1104296) + L-serine (MNXM737787) = L-serocholate (MNXM1410630) + taurine (MNXM282)
Mass and charge balanced.
Compounds:
- taurocholate (MNXM1104296; chebi:36257), C26H44NO7S, charge -1, SMILES C[C@H](CCC(=O)NCCS(=O)(=O)[O-])[C@H]1CC[C@H]2[C@@H]3[C@H](O)C[C@@H]4C[C@H](O)CC[C@]4(C)[C@H]3C[C@H](O)[C@]12C
- L-serine (MNXM737787; chebi:33384), C3H7NO3, charge 0, SMILES [NH3+][C@@H](CO)C(=O)[O-]
- L-serocholate (MNXM1410630; chebi:229711), C27H44NO7, charge -1, SMILES C[C@H](CCC(=O)N[C@@H](CO)C(=O)[O-])[C@H]1CC[C@H]2[C@@H]3[C@H](O)C[C@@H]4C[C@H](O)CC[C@]4(C)[C@H]3C[C@H](O)[C@]12C
- taurine (MNXM282; chebi:507393), C2H7NO3S, charge 0, SMILES [NH3+]CCS(=O)(=O)[O-]

The same reaction in each source database:
- Rhea 79143: taurocholate + L-serine = L-serocholate + taurine
